Causal activity model. Organism: Danio rerio.

1. activity of ZDB-GENE-161129-1 [mutant phenotype: PMID 37675454]
   is causally upstream of or within intrahepatic bile duct development [mutant phenotype: PMID 37675454]

2. activity of ZDB-GENE-161129-1 [mutant phenotype: PMID 37675454]
   is causally upstream of or within determination of left/right symmetry [mutant phenotype: PMID 37675454]

3. activity of ZDB-GENE-161129-1 [mutant phenotype: PMID 37675454]
   is causally upstream of or within regulation of heart looping [mutant phenotype: PMID 37675454]

4. activity of ZDB-GENE-161129-1 [mutant phenotype: PMID 37675454]
   is causally upstream of or within hepaticobiliary system process [mutant phenotype: PMID 37675454]

Gene products: ZDB-GENE-161129-1

Model: Intrahepatic bile duct development enabled by pkd1l1 Drer